Pathway figure: Metabolic Control of Germline Formation and Differentiation in Mammals
Paper: Metabolic Control of Germline Formation and Differentiation in Mammals. Yohei Hayashi, et al. Sex Dev. 2023 Jul;16(5-6):388-403. PMC10389803, F4

Caption: Global changes in metabolism and epigenome during fetal female germ cell differentiation, oocyte growth, and maturation. The shading of the bars represents the predicted activation state of each metabolic pathway, with darker bars indicating higher activity. The red text shows the metabolic pathways or metabolites that affect each process in female germ cell differentiation. PPP, pentose phosphate pathway; SGOC, Ser-Gly-one-carbon metabolism.
